D-ribose utilization (SEED subsystem)

Functional roles, each with the reactions it catalyses.

Ribokinase (EC 2.7.1.15)
  ATP + D-Ribose <=> ADP + H+ + ribose-5-phosphate (rxn00772)
  ADP + H+ + deoxyribose-5-phosphate <=> ATP + Thyminose (rxn01987)
Ribose ABC transport system, ATP-binding protein RbsA (TC 3.A.1.2.1)
  H2O [inside] + ATP [inside] + D-Ribose [outside] => ADP [inside] + Phosphate [inside] + H+ [inside] + D-Ribose [inside] (rxn05160)
  H2O [inside] + ATP [inside] + Thyminose [outside] => ADP [inside] + Phosphate [inside] + H+ [inside] + Thyminose [inside] (rxn05549)
  H2O [inside] + ATP [inside] + D-Ribose [inside] => ADP [inside] + Phosphate [inside] + H+ [inside] + D-Ribose [outside] (rxn05644)
Ribose ABC transport system, high affinity permease RbsD (TC 3.A.1.2.1)
  H2O [inside] + ATP [inside] + D-Ribose [outside] => ADP [inside] + Phosphate [inside] + H+ [inside] + D-Ribose [inside] (rxn05160)
  H2O [inside] + ATP [inside] + Thyminose [outside] => ADP [inside] + Phosphate [inside] + H+ [inside] + Thyminose [inside] (rxn05549)
  H2O [inside] + ATP [inside] + D-Ribose [inside] => ADP [inside] + Phosphate [inside] + H+ [inside] + D-Ribose [outside] (rxn05644)
Ribose ABC transport system, periplasmic ribose-binding protein RbsB (TC 3.A.1.2.1)
  H2O [inside] + ATP [inside] + D-Ribose [outside] => ADP [inside] + Phosphate [inside] + H+ [inside] + D-Ribose [inside] (rxn05160)
  H2O [inside] + ATP [inside] + Thyminose [outside] => ADP [inside] + Phosphate [inside] + H+ [inside] + Thyminose [inside] (rxn05549)
  H2O [inside] + ATP [inside] + D-Ribose [inside] => ADP [inside] + Phosphate [inside] + H+ [inside] + D-Ribose [outside] (rxn05644)
Ribose ABC transport system, permease protein RbsC (TC 3.A.1.2.1)
  H2O [inside] + ATP [inside] + D-Ribose [outside] => ADP [inside] + Phosphate [inside] + H+ [inside] + D-Ribose [inside] (rxn05160)
  H2O [inside] + ATP [inside] + Thyminose [outside] => ADP [inside] + Phosphate [inside] + H+ [inside] + Thyminose [inside] (rxn05549)
  H2O [inside] + ATP [inside] + D-Ribose [inside] => ADP [inside] + Phosphate [inside] + H+ [inside] + D-Ribose [outside] (rxn05644)
Ribose 5-phosphate isomerase A (EC 5.3.1.6)
  ribose-5-phosphate <=> D-Ribulose5-phosphate (rxn00777)
Ribose 5-phosphate isomerase B (EC 5.3.1.6)
  ribose-5-phosphate <=> D-Ribulose5-phosphate (rxn00777)
Putative ribose uptake protein RbsU, GRP transporter family (TC 2.A.7.5)
  H2O [inside] + ATP [inside] + D-Ribose [outside] => ADP [inside] + Phosphate [inside] + H+ [inside] + D-Ribose [inside] (rxn05160)

Class: Carbohydrates > Monosaccharides